Aztreonam Drug Metabolism (SMP0130695, PW132363)

Organism: Homo sapiens
Category: Metabolite Pathway / Metabolic

Summary
Aztreonam is a drug that is not metabolized by the human body as determined by current research and biotransformer analysis. Aztreonam passes through the liver and is then excreted from the body mainly through the kidney.

Proteins
Solute carrier organic anion transporter family member 1B1 (SLCO1B1, Q9Y6L6)

Compounds and other labels in the diagram
Aztreonam; Liver

References
PMID 29126136, PMID 10358072, PMID 10601278, PMID 10644574